MNXR206501: reaction in the MetaNetX namespace

Reaction: UTP + Reduced thioredoxin = Oxidized thioredoxin + dUTP + H2O
Not balanced or not checked.
Compounds:
- UTP (MNXM1101474; chebi:46398), C9H11N2O15P3, charge -4, SMILES O=C1C=CN([C@@H]2O[C@H](COP(=O)([O-])OP(=O)([O-])OP(=O)([O-])[O-])[C@@H](O)[C@H]2O)C(=O)N1
- Reduced thioredoxin (MNXM1564115; vmhM:trdrd), C10H14N4O4S2*4, charge 0, SMILES [*]N[C@@H](CS)C(=O)N[C@@H]([*])C(=O)N[C@@H]([*])C(=O)N[C@@H](CS)C([*])=O
- Oxidized thioredoxin (MNXM1564114; vmhM:trdox), C6H8N2O2S2*4, charge 0, SMILES [*]N[C@@H](CSSC[C@H](N[*])C([*])=O)C([*])=O
- dUTP (MNXM452; chebi:61555), C9H11N2O14P3, charge -4, SMILES O=C1C=CN([C@H]2C[C@H](O)[C@@H](COP(=O)([O-])OP(=O)([O-])OP(=O)([O-])[O-])O2)C(=O)N1
- H2O (WATER; mnx:WATER), H2O, charge 0, SMILES [H]O[H]

The same reaction in each source database:
- VMH RE0456M: UTP + Reduced thioredoxin => Water + dUTP + Oxidized thioredoxin
- VMH RE0456N: UTP + Reduced thioredoxin => Water + dUTP + Oxidized thioredoxin
- VMH RNTR4: UTP + Reduced thioredoxin => Water + dUTP + Oxidized thioredoxin
- VMH r0475: Water + dUTP + Oxidized thioredoxin => UTP + Reduced thioredoxin
